Pathway figure: Role of lncRNAs and circRNAs in osteosarcoma
Paper: Biology and pathogenesis of human osteosarcoma. Judson Welber Veríssimo de Azevedo, et al. Oncol Lett. 2020 Feb;19(2):1099-1116. PMC6955653, Figure 3
Possible Homo sapiens genes, matched automatically to the figure's text: SNHG1, ROCK1, CREB3, SRA1, MIR208A

Caption: Role of lncRNAs and circRNAs in osteosarcoma. In general, lncRNAs and circRNAs act as sponges for miRNAs, causing its inactivation and favoring tumor development. Therefore, MAULTI acts by suppressing miR-129-5p which leads to activation of the RET-AKT signaling pathway; HOXD-AS1 suppresses the tumor suppressing action of p57 protein; TAG1 suppresses miR-212-3p, whereas SNHG1 suppresses miR-101-3p, which results in activation of ROCK1 gene expression. All these events favor the development of osteosarcoma. However, lncRNA SRA1 acts by suppressing miR-208a, inhibiting its tumorigenic action. Additionally, has-circRNA-101801 circRNA acts by suppressing miRNAs: has-miR-338-3p, has-miR-370-3p and has-miR-877-3p resulting in increased expression of HIF-1 and VEGF, and PI3K-Akt signaling pathway activation, thus favoring angiogenesis. Furthermore, circRNA TAD2A suppresses miR-203a-3p, which leads to increased CREB expression. This favors tumor development in both cases. circRNA, circular RNA; lncRNA, long non-coding RNA.
